EC 1.8.1.9: thioredoxin-disulfide reductase (BRENDA) (part 11 of 22)

KM:
- KM-values of semisynthetic truncated mTR3 enzymes; Mus musculus [Eckenroth 2007b]
- KM-values of truncated enzymes forms; Drosophila melanogaster [Eckenroth 2007b]
- Km-values are pH-dependent; Escherichia coli [Gleason 1990]
- additionally to the Arabidopsis thaliana thioredoxin, several other thioredoxins have been tested, Km-values; Arabidopsis thaliana [Jacquot 1994]
- effects of paraquat on reaction kinetics of NADH and NADPH in lung cell extracts; Mus musculus [Gray 2007]
- 0.00031 mM for thioredoxin (in 50 mM potassium phosphate, pH 7.0, 1 mM EDTA, temperature not specified in the publication); Solanum lycopersicum [Dai 2011]
- 0.0004 mM for NADPH; Triticum aestivum [Serrato 2002]
- 0.0004 mM for NADPH (wild-type); Triticum aestivum [Serrato 2002]
- 0.0004 mM for thioredoxin (SeC498C mutant, human thioredoxin); Rattus norvegicus [Zhong 2000]
- 0.00041 mM for Hordeum vulgare thioredoxin 2 mutant E86A (mutant N139A, pH 7.5, temperature not specified in the publication); Hordeum vulgare subsp. vulgare [Kirkensgaard 2014]
- 0.00047 mM for thioredoxin C-2; Corynebacterium nephridii [McFarlan 1989]
- 0.00048 mM for Arabidopsis thaliana thioredoxin 3 (pH 7.5, temperature not specified in the publication); Arabidopsis thaliana [Kirkensgaard 2014]
- 0.00052 mM for Arabidopsis thaliana thioredoxin 3 (mutant G222D/A223G/G224E, pH 7.5, temperature not specified in the publication); Hordeum vulgare subsp. vulgare [Kirkensgaard 2014]
- 0.00057 mM for Hordeum vulgare thioredoxin 2 mutant E86A (wild-type, pH 7.5, temperature not specified in the publication); Hordeum vulgare subsp. vulgare [Kirkensgaard 2014]
- 0.0006 mM for thioredoxin 2 (wild type enzyme, pH and temperature not specified in the publication); Saccharomyces cerevisiae [Oliveira 2010]
- 0.00067 mM for Arabidopsis thaliana thioredoxin 3 (mutant G225R/G226D, pH 7.5, temperature not specified in the publication); Hordeum vulgare subsp. vulgare [Kirkensgaard 2014]
- 0.00068 mM for Hordeum vulgare thioredoxin 2 (mutant N139A, pH 7.5, temperature not specified in the publication); Hordeum vulgare subsp. vulgare [Kirkensgaard 2014]
- 0.00073 mM for Arabidopsis thaliana thioredoxin 3 (mutant G225R/G226D/P227V, pH 7.5, temperature not specified in the publication); Hordeum vulgare subsp. vulgare [Kirkensgaard 2014]
- 0.00076 mM for thioredoxin (assay with DTNB instead of NADPH); Triticum aestivum [Serrato 2002]
- 0.00076 mM for thioredoxin (substrate: thioredoxin from E. coli); Corynebacterium nephridii [McFarlan 1989]
- 0.0008 mM for Arabidopsis thaliana thioredoxin 3 (wild-type, pH 7.5, temperature not specified in the publication); Hordeum vulgare subsp. vulgare [Kirkensgaard 2014]
- 0.0008 mM for NADPH (at 4°C); Escherichia coli [Williams 1976]
- 0.00088 mM for thioredoxin (mutant C136S); Escherichia coli [Prongay 1989]
- 0.0009 mM for Hordeum vulgare thioredoxin disulfide h2 (pH 5.7, HvNTR2); Hordeum vulgare [Shahpiri 2008]
- 0.0009 mM for thioredoxin 2 (mutant enzyme K137A, pH and temperature not specified in the publication); Saccharomyces cerevisiae [Oliveira 2010]
- 0.00099 mM for thioredoxin disulfide (mutant enzyme Y116I, in TE buffer, at 20°C); Rattus norvegicus [Cheng 2009]
- 0.001 mM for NADPH (cytosolic and mitochondrial TrxR1 isoform); Drosophila melanogaster [Missirlis 2002]
- 0.00105 mM for Hordeum vulgare thioredoxin 2 (mutant G225R/G226D/P227V, pH 7.5, temperature not specified in the publication); Hordeum vulgare subsp. vulgare [Kirkensgaard 2014]
- 0.00106 mM for thioredoxin disulfide (mutant enzyme Y116T, in TE buffer, at 20°C); Rattus norvegicus [Cheng 2009]
- 0.0011 mM for thioredoxin (recombinant enzyme); Arabidopsis thaliana [Jacquot 1994]
- 0.0011 mM for thioredoxin 3 (wild type enzyme, pH and temperature not specified in the publication); Saccharomyces cerevisiae [Oliveira 2010]
- 0.00112 mM for Hordeum vulgare thioredoxin disulfide h1 (pH 7.4, HvNTR2); Hordeum vulgare [Shahpiri 2008]
- 0.00117 mM for Hordeum vulgare thioredoxin 2 (wild-type, pH 7.5, temperature not specified in the publication); Hordeum vulgare subsp. vulgare [Kirkensgaard 2014]
- 0.00118 mM for Hordeum vulgare thioredoxin disulfide h1 (pH 7.4, HvNTR1); Hordeum vulgare [Shahpiri 2008]
- 0.0012 mM for NADPH (at 25°C); Escherichia coli [Williams 1976]
- 0.00123 mM for Hordeum vulgare thioredoxin 1 (wild-type, pH 7.5, temperature not specified in the publication); Hordeum vulgare subsp. vulgare [Kirkensgaard 2014]
- 0.00125 mM for thioredoxin (wild-type); Escherichia coli [Prongay 1989]
- 0.00128 mM for Hordeum vulgare thioredoxin 2 (mutant G225R/G226D, pH 7.5, temperature not specified in the publication); Hordeum vulgare subsp. vulgare [Kirkensgaard 2014]
- 0.00129 mM for Hordeum vulgare thioredoxin disulfide h2 (pH 7.4, HvNTR2); Hordeum vulgare [Shahpiri 2008]
- 0.0013 mM for NADPH (pH 8.0, 30°C); Babesia bovis [Regner 2014]
- 0.0013 mM for thioredoxin 1 (wild type enzyme, pH and temperature not specified in the publication); Saccharomyces cerevisiae [Oliveira 2010]
- 0.0014 mM for Hordeum vulgare thioredoxin 2 mutant G57P (wild-type, pH 7.5, temperature not specified in the publication); Hordeum vulgare subsp. vulgare [Kirkensgaard 2014]
- 0.0014 mM for NADPH (pH 7.5, 50°C); Meleagris gallopavo [Temel 2017]
- 0.00141 mM for thioredoxin (rat thioredoxin as substrate); Homo sapiens [Turanov 2006]
- 0.00143 mM for thioredoxin disulfide (wild type enzyme, in TE buffer, at 20°C); Rattus norvegicus [Cheng 2009]
- 0.00145 mM for Hordeum vulgare thioredoxin disulfide h2 (pH 5.7, HvNTR1); Hordeum vulgare [Shahpiri 2008]
- 0.00146 mM for Hordeum vulgare thioredoxin 2 (mutant G222D/A223G/G224E, pH 7.5, temperature not specified in the publication); Hordeum vulgare subsp. vulgare [Kirkensgaard 2014]
- 0.00157 mM for thioredoxin (Escherichia coli thioredoxin as substrate); Homo sapiens [Turanov 2006]
- 0.0016 mM for Hordeum vulgare thioredoxin 2 mutant E86A (mutant R140A, pH 7.5, temperature not specified in the publication); Hordeum vulgare subsp. vulgare [Kirkensgaard 2014]
- 0.0017 mM for NADPH (pH 5.5, 60°C); Saccharolobus solfataricus [Ruocco 2004]
- 0.0017 mM for thioredoxin (at 4°C); Escherichia coli [Williams 1976]
- 0.0017 mM for thioredoxin (mutant C139S); Escherichia coli [Prongay 1989]
- 0.00179 mM for Hordeum vulgare thioredoxin disulfide h2 (pH 7.4, HvNTR1); Hordeum vulgare [Shahpiri 2008]
- 0.0018 mM for NADPH (with 5,5'-dithiobis(2-nitrobenzoic acid) as cosubstrate, in 50 mM potassium phosphate, pH 7.0, 2 mM EDTA at 30°C); Entamoeba histolytica [Arias 2012]
- 0.00183 mM for thioredoxin (human thioredoxin as substrate); Homo sapiens [Turanov 2006]
- 0.0019 mM for Lipoamide (isoform TrxR1, in 50 mM Tris-HCl, 1 mM EDTA, pH 8.0, at 37°C); Homo sapiens [Rackham 2011]
- 0.002 mM for thioredoxin (substrate wild-type, thioredoxin P34S, pH 8.0); Escherichia coli [Gleason 1990]
- 0.0021 mM for thioredoxin disulfide (pH 7.0, 30°C); Leptospira interrogans serovar Copenhageni [Sasoni 2016]
- 0.0022 mM for Hordeum vulgare thioredoxin 2 (mutant N45A/D46A, pH 7.5, temperature not specified in the publication); Hordeum vulgare subsp. vulgare [Kirkensgaard 2014]
- 0.0022 mM for NADPH (pH 7.0, 30°C); Leptospira interrogans serovar Copenhageni [Sasoni 2016]
- 0.00227 mM for 5-hydroxy-1,4-naphthoquinone (wild type enzyme, in TE buffer, at 20°C); Rattus norvegicus [Cheng 2009]
- 0.0023 mM for thioredoxin 41 (with NADH as cosubstrate, in 50 mM potassium phosphate, pH 7.0, 2 mM EDTA at 30°C); Entamoeba histolytica [Arias 2012]
- 0.00235 mM for NADPH (in 50 mM potassium phosphate, pH 7.0, 1 mM EDTA, temperature not specified in the publication); Solanum lycopersicum [Dai 2011]
- 0.00236 mM for thioredoxin (human thioredoxin as substrate); Mus musculus [Turanov 2006]
- 0.0024 mM for Arabidopsis thaliana thioredoxin 3 (mutant W42A, pH 7.5, temperature not specified in the publication); Hordeum vulgare subsp. vulgare [Kirkensgaard 2014]
- 0.0024 mM for NADPH; Medicago truncatula [Alkhalfioui 2006]
- 0.0024 mM for NADPH (pH 7.5); Medicago truncatula [Alkhalfioui 2006]
- 0.0025 mM for ebsulfur (pH 7.5, temperature not specified in the publication); Escherichia coli [Lu 2013]
- 0.0025 mM for reductase (thioredoxin from rat, bovine substrate); Rattus norvegicus [Luthman 1982]
- 0.0025 mM for thioredoxin (substrate: thioredoxin from calf and rat); Rattus norvegicus [Luthman 1982]
- 0.00256 mM for thioredoxin (Escherichia coli thioredoxin as substrate); Mus musculus [Turanov 2006]
- 0.0027 mM for lipoic acid (isoform TrxR1, in 50 mM Tris-HCl, 1 mM EDTA, pH 8.0, at 37°C); Homo sapiens [Rackham 2011]
- 0.0028 mM for thioredoxin; Escherichia coli, Bos taurus [Watabe 1999]
- 0.0028 mM for thioredoxin (at 25°C); Escherichia coli [Williams 1976]
- 0.0028 mM for thioredoxin 8 (with NADPH as cosubstrate, in 50 mM potassium phosphate, pH 7.0, 2 mM EDTA at 30°C); Entamoeba histolytica [Arias 2012]
- 0.0028 mM for thioredoxin disulfide 8 (pH 7, 30°C); Entamoeba histolytica [Arias 2008]
- 0.0029 mM for thioredoxin 8 (with NADH as cosubstrate, in 50 mM potassium phosphate, pH 7.0, 2 mM EDTA at 30°C); Entamoeba histolytica [Arias 2012]
- 0.003 mM for NADPH; Spinacia oleracea, Taenia crassiceps [Florencio 1988, Rendon 2004]
- 0.003 mM for thioredoxin; Cereibacter sphaeroides, Triticum aestivum [Clement-Metral 1986, Suske 1979]
- 0.0032 mM for NADPH; Triticum aestivum [Suske 1979]
- 0.0032 mM for thioredoxin disulfide (purified, recombinant, tetrameric enzyme); Rattus norvegicus [Rengby 2009]
- 0.0033 mM for human thioredoxin (wild-type enzyme); Rattus norvegicus [Zhong 2000]
- 0.0033 mM for reductase; Cereibacter sphaeroides [Clement-Metral 1986]
- 0.00343 mM for Hordeum vulgare thioredoxin 2 (mutant R140A, pH 7.5, temperature not specified in the publication); Hordeum vulgare subsp. vulgare [Kirkensgaard 2014]
- 0.0036 mM for Entamoeba histolytica thioredoxin disulfide 41 (pH 7.0, 25°C); Entamoeba histolytica [Arias 2007]
- 0.0036 mM for thioredoxin 41 (with NADPH as cosubstrate, in 50 mM potassium phosphate, pH 7.0, 2 mM EDTA at 30°C); Entamoeba histolytica [Arias 2012]
- 0.0036 mM for thioredoxin disulfide (purified, recombinant, dimeric enzyme); Rattus norvegicus [Rengby 2009]
- 0.0036 mM for thioredoxin disulfide 41 (pH 7, 30°C); Entamoeba histolytica [Arias 2008]
- 0.0037 mM for thioredoxin (thioredoxin from rat); Homo sapiens [Tamura 1996]
- 0.0042 mM for Arabidopsis thaliana thioredoxin 3 (mutant N45A/D46A, pH 7.5, temperature not specified in the publication); Hordeum vulgare subsp. vulgare [Kirkensgaard 2014]
- 0.0042 mM for Babesia bovis thioredoxin (pH 8.0, 30°C); Babesia bovis [Regner 2014]
- 0.0043 mM for Lipoamide (isoform TrxR2, in 50 mM Tris-HCl, 1 mM EDTA, pH 8.0, at 37°C); Homo sapiens [Rackham 2011]
- 0.0044 mM for thioredoxin-II; Saccharomyces cerevisiae [Speranza 1973]
- 0.0045 mM for NADPH (pH 7.0, 25°C, cosubstrate: 5,5'-dithiobis(2-nitrobenzoic acid)); Entamoeba histolytica [Arias 2007]
- 0.0046 mM for chaetocin (in 100 mM potassium phosphate (pH 7.0), at 22°C); Homo sapiens [Tibodeau 2009]
- 0.0046 mM for Escherichia coli thioredoxin disulfide (pH 7.0, 25°C); Entamoeba histolytica [Arias 2007]
- 0.0047 mM for thioredoxin (with NADPH as cosubstrate, in 50 mM potassium phosphate, pH 7.0, 2 mM EDTA at 30°C); Entamoeba histolytica [Arias 2012]
- 0.0051 mM for thioredoxin (rat thioredoxin as substrate); Mus musculus [Turanov 2006]
- 0.0056 mM for NADPH (pH 7.2, temperature not specified in the publication); Euglena gracilis [Tamaki 2015]
- 0.006 mM for NADPH; Rattus norvegicus [Luthman 1982]
- 0.006 mM for NADPH (pH 7.8, 37°C); Haemonchus contortus [Lu 2013]
- 0.006 mM for thioredoxin (human thioredoxin); Bos taurus [Watabe 1999]
- 0.0062 mM for thioredoxin (with NADH as cosubstrate, in 50 mM potassium phosphate, pH 7.0, 2 mM EDTA at 30°C); Entamoeba histolytica [Arias 2012]
- 0.0063 mM for NADPH (cosubstrate: 5,5'-dithiobis(2-nitrobenzoic acid), pH and temperature not specified in the publication); Methanosarcina acetivorans [McCarver 2014]
- 0.00637 mM for thioredoxin disulfide (full length enzyme, in 50 mM potassium phosphate pH 7.0, at 25°C); Schistosoma mansoni [Angelucci 2008]
- 0.0067 mM for thioredoxin disulfide (pH 7.0, 30°C); Leptospira biflexa serovar Patoc [Sasoni 2016]
- 0.0067 mM for thioredoxin K36R (substrate mutant, pH 8.0); Escherichia coli [Gleason 1990]
- 0.00698 mM for 5-hydroxy-1,4-naphthoquinone (mutant enzyme Y116T, in TE buffer, at 20°C); Rattus norvegicus [Cheng 2009]
- 0.007 mM for Escherichia coli thioredoxin (pH 8.0, 30°C); Babesia bovis [Regner 2014]
- 0.007 mM for NADPH (pH 7.0, 30°C); Leptospira biflexa serovar Patoc [Sasoni 2016]
- 0.007 mM for thioredoxin (cytosolic TrxR1 isoform); Drosophila melanogaster [Missirlis 2002]
- 0.007 mM for thioredoxin-1 disulfide (TrxR(cyto)); Drosophila melanogaster [Missirlis 2002]
- 0.0076 mM for thioredoxin disulfide h; Triticum aestivum [Serrato 2002]
- 0.0085 mM for thioredoxin (thioredoxin-1 from Anopheles gambiae, pH 7.4); Anopheles gambiae [Bauer 2003a]
- 0.009 mM for thioredoxin (thioredoxin-2 from Drosophila melanogaster, pH 7.4); Anopheles gambiae [Bauer 2003a]
- 0.0095 mM for BAS1; Medicago truncatula [Alkhalfioui 2006]
- 0.011 mM for NADH; Medicago truncatula [Alkhalfioui 2006]
- 0.011 mM for NADH (pH 7.5); Medicago truncatula [Alkhalfioui 2006]
- 0.0125 mM for NADPH (in 50 mM potassium phosphate buffer (pH 7.0), at 22°C); Deinococcus radiophilus [Seo 2010]
- 0.0141 mM for Arabidopsis thaliana thioredoxin 3 (mutant M43A, pH 7.5, temperature not specified in the publication); Hordeum vulgare subsp. vulgare [Kirkensgaard 2014]
- 0.0144 mM for thioredoxin (substrate: thioredoxin from E. coli); Cereibacter sphaeroides [Clement-Metral 1986]
- 0.015 mM for GSSG; Taenia crassiceps [Rendon 2004]
- 0.0155 mM for Hordeum vulgare thioredoxin 2 mutant I51G (wild-type, pH 7.5, temperature not specified in the publication); Hordeum vulgare subsp. vulgare [Kirkensgaard 2014]
- 0.016 mM for Hordeum vulgare thioredoxin 2 (mutant M43A, pH 7.5, temperature not specified in the publication); Hordeum vulgare subsp. vulgare [Kirkensgaard 2014]
- 0.0161 mM for chetomin (in 100 mM potassium phosphate (pH 7.0), at 22°C); Homo sapiens [Tibodeau 2009]
- 0.0169 mM for gliotoxin (in 100 mM potassium phosphate (pH 7.0), at 22°C); Homo sapiens [Tibodeau 2009]
- 0.017 mM for thioredoxin disulfide; Taenia crassiceps [Rendon 2004]
- 0.018 mM for methylseleninate; Homo sapiens [Gromer 2002]
- 0.0186 mM for 5,5'-dithiobis(2-nitrobenzoic acid) (in 50 mM potassium phosphate, pH 7.0, 1 mM EDTA, temperature not specified in the publication); Solanum lycopersicum [Dai 2011]
- 0.019 mM for thioredoxin (mitochondrial TrxR1 isoform); Drosophila melanogaster [Missirlis 2002]
- 0.019 mM for thioredoxin-1 disulfide (TRxR(mito)); Drosophila melanogaster [Missirlis 2002]
- 0.0224 mM for NADPH (pH 7.2, temperature not specified in the publication); Euglena gracilis [Tamaki 2015]
- 0.023 mM for NADH (with 5,5'-dithiobis(2-nitrobenzoic acid) as cosubstrate, in 50 mM potassium phosphate, pH 7.0, 2 mM EDTA at 30°C); Entamoeba histolytica [Arias 2012]
- 0.02374 mM for 5-hydroxy-1,4-naphthoquinone (mutant enzyme Y116I, in TE buffer, at 20°C); Rattus norvegicus [Cheng 2009]
- 0.0247 mM for NADPH (truncated mutant, pH 7.2, temperature not specified in the publication); Euglena gracilis [Tamaki 2015]
- 0.0275 mM for ebsulfur disulfide (pH 7.5, temperature not specified in the publication); Escherichia coli [Lu 2013]
- 0.0302 mM for NADH (in 50 mM potassium phosphate buffer (pH 7.0), at 22°C); Deinococcus radiophilus [Seo 2010]
- 0.0305 mM for Arabidopsis thaliana thioredoxin 3 (mutant W42A/M43A, pH 7.5, temperature not specified in the publication); Hordeum vulgare subsp. vulgare [Kirkensgaard 2014]
- 0.032 mM for 5,5'-dithio-bis(2-nitrobenzoic acid) (pH 7.5, 50°C); Meleagris gallopavo [Temel 2017]
- 0.032 mM for thioredoxin disulfide (full-length mouse enzyme with C-terminal sequence SCCS); Mus musculus [Eckenroth 2007a]
- 0.033 mM for thioredoxin (thioredoxin-1 from Plasmodium falciparum, pH 7.4); Anopheles gambiae [Bauer 2003a]
- 0.0333 mM for glutaredoxin 4; Escherichia coli [Fernandes 2005]
- 0.034 mM for thioredoxin (thioredoxin from E. coli); Homo sapiens [Tamura 1996]
- 0.035 mM for protein disulfide-isomerase; Bos taurus [Lundström 1990]
- 0.036 mM for thioredoxin (wild-type, thioredoxin from E. coli); Triticum aestivum [Serrato 2002]
- 0.0441 mM for thioredoxin (pH 5.5, 60°C); Saccharolobus solfataricus [Ruocco 2004]
- 0.045 mM for thioredoxin (substrate: thioredoxin from E. coli); Rattus norvegicus [Luthman 1982]
- 0.0457 mM for Hordeum vulgare thioredoxin 2 (mutant W42A, pH 7.5, temperature not specified in the publication); Hordeum vulgare subsp. vulgare [Kirkensgaard 2014]
- 0.049 mM for 5,5'-dithiobis(2-nitrobenzoic acid); Taenia crassiceps [Rendon 2004]
- 0.05 mM for DTNB (mutant enzyme H509Q); Plasmodium falciparum [Gilberger 1997]
- 0.0543 mM for Arabidopsis thaliana thioredoxin 3 (mutant Delta42-47, pH 7.5, temperature not specified in the publication); Hordeum vulgare subsp. vulgare [Kirkensgaard 2014]
- 0.06 mM for Hordeum vulgare thioredoxin 2 (pH 7.5, temperature not specified in the publication); Arabidopsis thaliana [Kirkensgaard 2014]
- 0.0676 mM for thioredoxin disulfide (full-length mouse enzyme with C-terminal sequence GCUG); Mus musculus [Eckenroth 2007a]
- 0.07 mM for thioredoxin; Bos taurus, Escherichia coli [Holmgren 1980, Watabe 1999]
- 0.07 mM for thioredoxin (E. coli thioredoxin); Bos taurus [Watabe 1999]
- 0.073 mM for NADH (at pH 9.5 and 80°C); Thermotoga maritima [Yang 2010b]
- 0.077 mM for thioredoxin (thioredoxin from Escherichia coli, mutant TR-GCCS); Caenorhabditis elegans [Lacey 2006]
- 0.0806 mM for NADH (truncated mutant, pH 7.2, temperature not specified in the publication); Euglena gracilis [Tamaki 2015]
- 0.086 mM for thioredoxin disulfide (Methanosarcina acetivorans thioredoxin 7, cosubstrate: NADPH, pH and temperature not specified in the publication); Methanosarcina acetivorans [McCarver 2014]
- 0.088 mM for 5,5'-dithiobis(2-nitrobenzoic acid) (wild type enzyme); Homo sapiens [Urig 2006]
- 0.088 mM for NADPH (wild type enzyme); Homo sapiens [Urig 2006]
- 0.089 mM for benzyl viologen (at pH 9.5 and 80°C); Thermotoga maritima [Yang 2010b]
- 0.09 mM for 5,5'-dithiobis(2-nitrobenzoic acid) (wild type enzyme, 10 mM potassium phosphate buffer (pH 7.0) containing 10 mM EDTA, at 25°C); Homo sapiens [Yuan 2010]
- 0.0906 mM for 5,5'-dithiobis(2-nitrobenzoic acid) (mutant enzyme Y116T, in TE buffer, at 20°C); Rattus norvegicus [Cheng 2009]
- 0.094 mM for 5,5'-dithiobis(2-nitrobenzoic acid) (wild type enzyme, in TE buffer, at 20°C); Rattus norvegicus [Cheng 2009]
- 0.0971 mM for 5,5'-dithiobis(2-nitrobenzoic acid) (mutant enzyme Y116I, in TE buffer, at 20°C); Rattus norvegicus [Cheng 2009]
- 0.1 mM for NADH (in 50 mM potassium phosphate, pH 7.0, 1 mM EDTA, temperature not specified in the publication); Solanum lycopersicum [Dai 2011]
- 0.1047 mM for thioredoxin (in 100 mM potassium phosphate (pH 7.0), at 22°C); Homo sapiens [Tibodeau 2009]
- 0.105 mM for 5,5'-dithiobis(2-nitrobenzoic acid) (isoform TrxR1, in 50 mM Tris-HCl, 1 mM EDTA, pH 7.0, at 37°C); Homo sapiens [Rackham 2011]
- 0.114 mM for 5,5'-dithiobis(2-nitrobenzoic acid) (full length enzyme, in 100 mM potassium phosphate pH 7.0, at 25°C); Schistosoma mansoni [Angelucci 2008]
- 0.116 mM for DTNB; Homo sapiens [Tamura 1996]
- 0.123 mM for thioredoxin disulfide (full-length mouse enzyme with C-terminal sequence GCCG); Mus musculus [Eckenroth 2007a]
- 0.125 mM for thioredoxin-R (substrate mutant, thioredoxin-CAC, pH 8.0); Escherichia coli [Gleason 1990]
- 0.134 mM for methaneseleninic acid (at pH 6.1 and 37°C); Mus musculus [Snider 2010]
- 0.139 mM for 5,5'-dithiobis(2-nitrobenzoic acid) (purified, recombinant, tetrameric enzyme); Rattus norvegicus [Rengby 2009]
- 0.141 mM for thioredoxin disulfide (full-length Drosophila enzyme with C-terminal sequence SCCS); Drosophila melanogaster [Eckenroth 2007a]
- 0.147 mM for DTNB (mutant enzyme H509A); Plasmodium falciparum [Gilberger 1997]
- 0.149 mM for Escherichia coli thioredoxin (wild-type, pH 7.5, temperature not specified in the publication); Hordeum vulgare subsp. vulgare [Kirkensgaard 2014]
- 0.17 mM for 5,5'-dithiobis(2-nitrobenzoic acid) (full-length Drosophila enzyme with C-terminal sequence SCCS); Drosophila melanogaster [Eckenroth 2007a]
- 0.173 mM for thioredoxin disulfide (pH 7, 25°C); Drosophila melanogaster [Eckenroth 2007b]
- 0.212 mM for DTNB (wild-type enzyme); Plasmodium falciparum [Gilberger 1997]
- 0.2156 mM for 5,5'-dithiobis(2-nitrobenzoic acid) (purified, recombinant, dimeric enzyme); Rattus norvegicus [Rengby 2009]
- 0.219 mM for thioredoxin (thioredoxin from Escherichia coli, mutant TR-SCCS); Caenorhabditis elegans [Lacey 2006]
- 0.22 mM for 5,5'-dithiobis(2-nitrobenzoic acid) (wild type enzyme, in 50 mM potassium phosphate at pH 7.0); Drosophila melanogaster [Lacey 2008]
- 0.238 mM for 5,5'-dithio-bis(2-nitrobenzoic acid) (pH 8.0, 30°C); Babesia bovis [Regner 2014]
- 0.28 mM for 5,5'-dithio-bis(2-nitrobenzoic acid) (pH 7.8, 37°C); Haemonchus contortus [Lu 2013]
- 0.33 mM for alloxan; Bos taurus [Holmgren 1980]
- 0.33 mM for thioredoxin; Bos taurus [Holmgren 1980]
- 0.38 mM for DTNB (cytosolic TrxR1 isoform); Drosophila melanogaster [Missirlis 2002]
- 0.39 mM for 5,5'-dithiobis(2-nitrobenzoic acid) (isoform TrxR2, in 50 mM Tris-HCl, 1 mM EDTA, pH 7.0, at 37°C); Homo sapiens [Rackham 2011]
- 0.41 mM for 5,5'-dithiobis(2-nitrobenzoic acid) (wild type enzyme, in 50 mM potassium phosphate at pH 7.0); Caenorhabditis elegans [Lacey 2008]
- 0.41 mM for DTNB (mitochondrial TrxR1 isoform); Drosophila melanogaster [Missirlis 2002]
- 0.42 mM for 5,5'-dithiobis(2-nitrobenzoic acid) (wild type enzyme); Caenorhabditis elegans [Lacey 2006]
- 0.45 mM for 5,5'-dithiobis(2-nitrobenzoic acid) (wild type enzyme, in 50 mM potassium phosphate at pH 7.0); Mus musculus [Lacey 2008]
- 0.463 mM for 5,5'-dithiobis(2-nitrobenzoic acid) (in 50 mM potassium phosphate buffer (pH 7.0), at 22°C); Deinococcus radiophilus [Seo 2010]
- 0.47 mM for 5,5'-dithiobis(2-nitrobenzoic acid) (full-length mouse enzyme with C-terminal sequence GCUG); Mus musculus [Eckenroth 2007a]
- 0.53 mM for 5,5'-dithiobis(2-nitrobenzoic acid) (truncated thioredoxin reductase missing its final eight amino acids, in 50 mM potassium phosphate at pH 7.0); Caenorhabditis elegans [Lacey 2008]
- 0.6 mM for NADH; Triticum aestivum [Serrato 2002]
- 0.6 mM for NADH (wild-type); Triticum aestivum [Serrato 2002]
- 0.61 mM for thioredoxin (thioredoxin from Escherichia coli, wild type enzyme); Caenorhabditis elegans [Lacey 2006]
- 0.62 mM for selenocysteine; Bos taurus [Watabe 1999]
- 0.66 mM for DTNB; Rattus norvegicus [Luthman 1982]
- 0.7 mM for 5,5'-dithiobis(2-nitrobenzoic acid) (mutant U498C); Homo sapiens [Urig 2006]
- 0.7 mM for 5,5'-dithiobis(2-nitrobenzoic acid) (pH 7.4); Anopheles gambiae [Bauer 2003a]
- 0.7 mM for NADPH (mutant U498C); Homo sapiens [Urig 2006]
- 0.71 mM for 5,5'-dithiobis(2-nitrobenzoic acid) (truncated recombinant enzyme (lacking the last two amino acids Sec597-Gly598), in 100 mM potassium phosphate pH 7.0, at 25°C); Schistosoma mansoni [Angelucci 2008]
- 0.736 mM for NADH (cosubstrate: 5,5'-dithiobis(2-nitrobenzoic acid), pH and temperature not specified in the publication); Methanosarcina acetivorans [McCarver 2014]
- 0.75 mM for 5,5'-dithiobis(2-nitrobenzoic acid) (pH 7, 25°C); Drosophila melanogaster [Eckenroth 2007b]
- 0.78 mM for NADPH (at pH 6.5 and 80°C); Thermotoga maritima [Yang 2010b]
- 0.83 mM for 5,5'-dithiobis(2-nitrobenzoic acid) (truncated thioredoxin reductase missing its final eight amino acids, in 50 mM potassium phosphate at pH 7.0); Mus musculus [Lacey 2008]
- 0.92 mM for 5,5'-dithiobis(2-nitrobenzoic acid) (truncated enzyme (missing residues CCS from the C-terminus) so that Ser488 is the C-terminal amino acid); Drosophila melanogaster [Eckenroth 2007a]
- 1 mM for NADPH (TrxR-1(cyto)); Drosophila melanogaster [Missirlis 2002]
- 1 mM for NADPH (TrxR-1(mito)); Drosophila melanogaster [Missirlis 2002]
- 1.1 mM for 5,5'-dithiobis(2-nitrobenzoic acid) (TrxR-16 mutant K29R/H108Y/A119N/V478E); Homo sapiens [Urig 2006]
- 1.1 mM for 5,5'-dithiobis(2-nitrobenzoic acid) (with NADPH as cosubstrate, in 50 mM potassium phosphate, pH 7.0, 2 mM EDTA at 30°C); Entamoeba histolytica [Arias 2012]
- 1.1 mM for NADPH (TrxR-16 mutant K29R/H108Y/A119N/V478E); Homo sapiens [Urig 2006]
- 1.25 mM for dithionitrobenzene (pH and temperature not specified in the publication); Plasmodium berghei [Kapoor 2011]
- 1.4 mM for 5,5'-dithiobis(2-nitrobenzoic acid) (with NADH as cosubstrate, in 50 mM potassium phosphate, pH 7.0, 2 mM EDTA at 30°C); Entamoeba histolytica [Arias 2012]
- 1.7 mM for 5,5'-dithiobis(2-nitrobenzoic acid) (pH 7.0, 25°C); Entamoeba histolytica [Arias 2007]
- 11.9 mM for 5,5'-dithio-bis(2-nitrobenzoic acid) (truncated mutant, pH 7.2, temperature not specified in the publication); Euglena gracilis [Tamaki 2015]
- 12.3 mM for thioredoxin; Aeropyrum pernix [Jeon 2002]
- 172.4 mM for 5,5'-dithiobis(2-nitrobenzoic acid); Aeropyrum pernix [Jeon 2002]
- 2.4 mM for 5,5'-dithio-bis(2-nitrobenzoic acid) (pH 7.2, temperature not specified in the publication); Euglena gracilis [Tamaki 2015]

References:
[Williams 1976] Williams, C.H. Flavin-containing dehydrogenases (1976), The Enzymes, 3rd Ed. (Boyer, P. D. , ed. ), 13, 89-173.
[Lundström 1990] Lundström, J.; Holmgren, A. Protein disulfide-isomerase is a substrate for thioredoxin reductase and has thioredoxin-like activity (1990), J. Biol. Chem., 265, 9114-9120.
[Gleason 1990] Gleason, F.K.; Lim, C.J.; Gerami-Nejad, M.; Fuchs, J.A. Characterization of Escherichia coli thioredoxins with altered active site residues (1990), Biochemistry, 29, 3701-3709.
[McFarlan 1989] McFarlan, S.C.; Hogenkamp, H.P.C.; Eccleston, E.D.; Howard, J.B.; Fuchs, J.A. Purification, characterization and revised amino acid sequence of a second thioredoxin from Corynebacterium nephridii [published erratum appears in Eur J Biochem 1989 Apr 1;180(3):603] (1989), Eur. J. Biochem., 179, 389-398.
[Prongay 1989] Prongay, A.J.; Engelke, D.R.; Williams, C.H. Characterization of two active site mutations of thioredoxin reductase from Escherichia coli [published erratum appears in J Biol Chem 1989 Jul 15;264(20):12113] (1989), J. Biol. Chem., 264, 2656-2664.
[Florencio 1988] Florencio, F.J.; Yee, B.C.; Johnson, T.C.; Buchanan, B. An NADP/thioredoxin system in leaves: purification and characterization of NADP-thioredoxin reductase and thioredoxin h from spinach (1988), Arch. Biochem. Biophys., 266, 496-507.
[Clement-Metral 1986] Clement-Metral, J.D.; Höög, J.O.; Holmgren, A. Characterization of the thioredoxin system in the facultative phototroph Rhodobacter sphaeroides Y [published erratum appears in Eur J Biochem 1987 May 4;164(3):713] (1986), Eur. J. Biochem., 161, 119-126.
[Luthman 1982] Luthman, M.; Holmgren, A. Rat liver thioredoxin and thioredoxin reductase: purification and characterization (1982), Biochemistry, 21, 6628-6633.
[Holmgren 1980] Holmgren, A.; Lyckeborg, C. Enzymatic reduction of alloxan by thioredoxin and NADPH-thioredoxin reductase (1980), Proc. Natl. Acad. Sci. USA, 77, 5149-5152.
[Suske 1979] Suske, G.; Wagner, W.; Follmann, H. NADPH-dependent thioredoxin reductase and a new thioredoxinn from wheat (1979), Z. Naturforsch. C, 34, 214-221.
[Speranza 1973] Speranza, M.L.; Ronchi, S.; Minchiotti, L. Purification and characterization of yeast thioredoxin reductase (1973), Biochim. Biophys. Acta, 327, 274-281.
[Jacquot 1994] Jacquot, J.P.; Rivera-Madrid, R.; Marinho, P.; Kollarova, M.; Le Marechal, P.; Miginiac-Maslow, M.; Meyer, Y. Arabidopsis thaliana NADPH thioredoxin reductase. cDNA characterization and expression of the recombinant protein in Escherichia coli (1994), J. Mol. Biol., 235, 1357-1363.
[Serrato 2002] Serrato, A.J.; Perez-Ruiz, J.M.; Cejudo, F.J. Cloning of thioredoxin h reductase and characterization of the thioredoxin reductase-thioredoxin h system from wheat (2002), Biochem. J., 367, 491-497.
[Tamura 1996] Tamura, T.; Stadtman, T.C. A new selenoprotein from human lung adenocarcinoma cells: purification, properties, and thioredoxin reductase activity (1996), Proc. Natl. Acad. Sci. USA, 93, 1006-1011.
[Zhong 2000] Zhong, L.; Holmgren, A. Essential role of selenium in the catalytic activities of mammalian thioredoxin reductase revealed by characterization of recombinant enzymes with selenocysteine mutations (2000), J. Biol. Chem., 275, 18121-18128.
[Gilberger 1997] Gilberger, T.W.; Walter, R.D.; Muller, S. Identification and characterization of the functional amino acids at the active site of the large thioredoxin reductase from Plasmodium falciparum (1997), J. Biol. Chem., 272, 29584-29589.
[Gromer 2002] Gromer, S.; Gross, J.H. Methylseleninate is a substrate rather than an inhibitor of mammalian thioredoxin reductase: implications for the antitumor effects of selenium (2002), J. Biol. Chem., 277, 9701-9706.
[Missirlis 2002] Missirlis, F.; Ulschmid, J.K.; Hirosawa-Takamori, M.; Gronke, S.; Schafer, U.; Becker, K.; Phillips, J.P.; Jackle, H. Mitochondrial and cytoplasmic thioredoxin reductase variants encoded by a single Drosophila gene are both essential for viability (2002), J. Biol. Chem., 277, 11521-11526.
[Watabe 1999] Watabe, S.; Makino, Y.; Ogawa, K.; Hiroi, T.; Yamamoto, Y.; Takahashi, S.Y. Mitochondrial thioredoxin reductase in bovine adrenal cortex its purification, properties, nucleotide/amino acid sequences, and identification of selenocysteine (1999), Eur. J. Biochem., 264, 74-84.
[Jeon 2002] Jeon, S.J.; Ishikawa, K. Identification and characterization of thioredoxin and thioredoxin reductase from Aeropyrum pernix K1 (2002), Eur. J. Biochem., 269, 5423-5430.
[Bauer 2003a] Bauer, H.; Gromer, S.; Urbani, A.; Schnölzer, M.; Schirmer, R.H.; Müller, H.M. Thioredoxin reductase from the malaria mosquito Anopheles gambiae (2003), Eur. J. Biochem., 270, 4272-4281.
[Fernandes 2005] Fernandes, A.P.; Fladvad, M.; Berndt, C.; Andresen, C.; Lillig, C.H.; Neubauer, P.; Sunnerhagen, M.; Holmgren, A.; Vlamis-Gardikas, A. A novel monothiol glutaredoxin (GRX4) from Escherichia coli can serve as a substrate for thioredoxin reductase (2005), J. Biol. Chem., 280, 24544-24552.
[Rendon 2004] Rendon, J.L.; del Arenal, I.P.; Guevara-Flores, A.; Uribe, A.; Plancarte, A.; Mendoza-Hernandez, G. Purification, characterization and kinetic properties of the multifunctional thioredoxin-glutathione reductase from Taenia crassiceps metacestode (cysticerci) (2004), Mol. Biochem. Parasitol., 133, 61-69.
[Lacey 2006] Lacey, B.M.; Hondal, R.J. Characterization of mitochondrial thioredoxin reductase from C. elegans (2006), Biochem. Biophys. Res. Commun., 346, 629-636.
[Urig 2006] Urig, S.; Lieske, J.; Fritz-Wolf, K.; Irmler, A.; Becker, K. Truncated mutants of human thioredoxin reductase 1 do not exhibit glutathione reductase activity (2006), FEBS Lett., 580, 3595-3600.
[Turanov 2006] Turanov, A.A.; Su, D.; Gladyshev, V.N. Characterization of alternative cytosolic forms and cellular targets of mouse mitochondrial thioredoxin reductase (2006), J. Biol. Chem., 281, 22953-22963.
[Gray 2007] Gray, J.P.; Heck, D.E.; Mishin, V.; Smith, P.J.; Hong, J.Y.; Thiruchelvam, M.; Cory-Slechta, D.A.; Laskin, D.L.; Laskin, J.D. Paraquat increases cyanide-insensitive respiration in murine lung epithelial cells by activating an NAD(P)H: paraquat oxidoreductase: Identification of the enzyme as thioredoxin reductase (2007), J. Biol. Chem., 282, 7939-7949.
[Alkhalfioui 2006] Alkhalfioui, F.; Renard, M.; Montrichard, F. Unique properties of NADP-thioredoxin reductase C in legumes (2006), J. Exp. Bot., 58, 969-978.
[Ruocco 2004] Ruocco, M.R.; Ruggiero, A.; Masullo, L.; Arcari, P.; Masullo, M. A 35 kDa NAD(P)H oxidase previously isolated from the archaeon Sulfolobus solfataricus is instead a thioredoxin reductase. (2004), Biochimie, 86, 883-892.
[Eckenroth 2007a] Eckenroth, B.E.; Rould, M.A.; Hondal, R.J.; Everse, S.J. Structural and biochemical studies reveal differences in the catalytic mechanisms of mammalian and Drosophila melanogaster thioredoxin reductases (2007), Biochemistry, 46, 4694-4705.
[Eckenroth 2007b] Eckenroth, B.E.; Lacey, B.M.; Lothrop, A.P.; Harris, K.M.; Hondal, R.J. Investigation of the C-terminal redox center of high-Mr thioredoxin reductase by protein engineering and semisynthesis (2007), Biochemistry, 46, 9472-9483.
[Arias 2007] Arias, D.G.; Gutierrez, C.E.; Iglesias, A.A.; Guerrero, S.A. Thioredoxin-linked metabolism in Entamoeba histolytica (2007), Free Radic. Biol. Med., 42, 1496-1505.
[Arias 2008] Arias, D.G.; Carranza, P.G.; Lujan, H.D.; Iglesias, A.A.; Guerrero, S.A. Immunolocalization and enzymatic functional characterization of the thioredoxin system in Entamoeba histolytica (2008), Free Radic. Biol. Med., 45, 32-39.
[Shahpiri 2008] Shahpiri, A.; Svensson, B.; Finnie, C. The NADPH-dependent thioredoxin reductase/thioredoxin system in germinating barley seeds: gene expression, protein profiles, and interactions between isoforms of thioredoxin h and thioredoxin reductase (2008), Plant Physiol., 146, 789-799.
[Angelucci 2008] Angelucci, F.; Miele, A.E.; Boumis, G.; Dimastrogiovanni, D.; Brunori, M.; Bellelli, A. Glutathione reductase and thioredoxin reductase at the crossroad: the structure of Schistosoma mansoni thioredoxin glutathione reductase (2008), Proteins, 72, 936-945.
[Lacey 2008] Lacey, B.M.; Eckenroth, B.E.; Flemer, S.; Hondal, R.J. Selenium in thioredoxin reductase: a mechanistic perspective (2008), Biochemistry, 47, 12810-12821.
[Rengby 2009] Rengby, O.; Cheng, Q.; Vahter, M.; Joernvall, H.; Arner, E.S. Highly active dimeric and low-activity tetrameric forms of selenium-containing rat thioredoxin reductase 1 (2009), Free Radic. Biol. Med., 46, 893-904.
[Cheng 2009] Cheng, Q.; Sandalova, T.; Lindqvist, Y.; Arner, E.S. Crystal structure and catalysis of the selenoprotein thioredoxin reductase 1 (2009), J. Biol. Chem., 284, 3998-4008.
[Tibodeau 2009] Tibodeau, J.; Benson, L.; Isham, C.; Owen, W.; Bible, K. The anticancer agent chaetocin is a competitive substrate and inhibitor of thioredoxin reductase (2009), Antioxid. Redox Signal., 11, 1097-1106.
[Kapoor 2011] Kapoor, G.; Banyal, H. Purification and characterization of Plasmodium berghei thioredoxin reductase (2011), Asian-australas. J. Anim. Sci., 5, 145-152.
[Snider 2010] Snider, G.; Grout, L.; Ruggles, E.L.; Hondal, R.J. Methaneseleninic acid is a substrate for truncated mammalian thioredoxin reductase: implications for the catalytic mechanism and redox signaling (2010), Biochemistry, 49, 10329-10338.
[Oliveira 2010] Oliveira, M.A.; Discola, K.F.; Alves, S.V.; Medrano, F.J.; Guimaraes, B.G.; Netto, L.E. Insights into the specificity of thioredoxin reductase-thioredoxin interactions. A structural and functional investigation of the yeast thioredoxin system (2010), Biochemistry, 49, 3317-3326.
[Arias 2012] Arias, D.G.; Regner, E.L.; Iglesias, A.A.; Guerrero, S.A. Entamoeba histolytica thioredoxin reductase: molecular and functional characterization of its atypical properties (2012), Biochim. Biophys. Acta, 1820, 1859-1866.
[Dai 2011] Dai, C.; Wang, M.H. Isolation and characterization of thioredoxin and NADPH-dependent thioredoxin reductase from tomato (Solanum lycopersicum) (2011), BMB Rep., 44, 692-697.
[Yuan 2010] Yuan, L.; Kim, H. Characterization of human cytosolic thioredoxin reductase by site-specific mutagenesis (2010), Bull. Korean Chem. Soc., 31, 3515-3516.
[Rackham 2011] Rackham, O.; Shearwood, A.M.; Thyer, R.; McNamara, E.; Davies, S.M.; Callus, B.A.; Miranda-Vizuete, A.; Berners-Price, S.J.; Cheng, Q.; Arner, E.S.; Filipovska, A. Substrate and inhibitor specificities differ between human cytosolic and mitochondrial thioredoxin reductases: Implications for development of specific inhibitors (2011), Free Radic. Biol. Med., 50, 689-699.
[Yang 2010b] Yang, X.; Ma, K. Characterization of a thioredoxin-thioredoxin reductase system from the hyperthermophilic bacterium Thermotoga maritima (2010), J. Bacteriol., 192, 1370-1376.
[Seo 2010] Seo, H.J.; Lee, Y.N. Characterization of Deinococcus radiophilus thioredoxin reductase active with both NADH and NADPH (2010), J. Microbiol., 48, 637-643.
[McCarver 2014] McCarver, A.C.; Lessner, D.J. Molecular characterization of the thioredoxin system from Methanosarcina acetivorans (2014), FEBS J., 281, 4598-7611.
[Regner 2014] Regner, E.L.; Thompson, C.S.; Iglesias, A.A.; Guerrero, S.A.; Arias, D.G. Biochemical characterization of thioredoxin reductase from Babesia bovis (2014), Biochimie, 99, 44-53 .
[Lu 2013] Lu, J.; Vlamis-Gardikas, A.; Kandasamy, K.; Zhao, R.; Gustafsson, T.; Engstrand, L.; Hoffner, S.; Engman, L.; Holmgren, A. Inhibition of bacterial thioredoxin reductase An antibiotic mechanism targeting bacteria lacking glutathione (2013), FASEB J., 27, 1394-1403 .
[Sasoni 2016] Sasoni, N.; Iglesias, A.A.; Guerrero, S.A.; Arias, D.G. Functional thioredoxin reductase from pathogenic and free-living Leptospira spp. (2016), Free Radic. Biol. Med., 97, 1-13 .
[Tamaki 2015] Tamaki, S.; Maruta, T.; Sawa, Y.; Shigeoka, S.; Ishikawa, T. Biochemical and physiological analyses of NADPH-dependent thioredoxin reductase isozymes in Euglena gracilis (2015), Plant Sci., 236, 29-36 .
[Kirkensgaard 2014] Kirkensgaard, K.; Hagglund, P.; Shahpiri, A.; Finnie, C.; Henriksen, A.; Svensson, B. A novel twist on molecular interactions between thioredoxin and nicotinamide adenine dinucleotide phosphate-dependent thioredoxin reductase (2014), Proteins, 82, 607-619 .
[Temel 2017] Temel, Y.; Kufrevioglu, Ã.; Ciftci, M. Investigation of the effects of purification and characterization of turkey (Meleagris gallopavo) liver mitochondrial thioredoxin reductase enzyme and some metal ions on enzyme activity (2017), Turk. J. Chem., 41, 48-60 .